MNXR201841: reaction in the MetaNetX namespace

Reaction: S-adenosyl-L-homocysteine (MNXM1102167) + velutin (MNXM88779) = S-adenosyl-L-methionine (MNXM1363767) + chrysoeriol (MNXM4351)
Mass and charge balanced.
Compounds:
- S-adenosyl-L-homocysteine (MNXM1102167; chebi:57856), C14H20N6O5S, charge 0, SMILES NC1=NC=NC2=C1N=CN2[C@@H]1O[C@H](CSCC[C@H]([NH3+])C(=O)[O-])[C@@H](O)[C@H]1O
- velutin (MNXM88779; chebi:177047), C17H14O6, charge 0, SMILES COC1=CC2=C(C(=O)C=C(C3=CC(OC)=C(O)C=C3)O2)C(O)=C1
- S-adenosyl-L-methionine (MNXM1363767; chebi:59789), C15H23N6O5S, charge 1, SMILES C[S+](CC[C@H]([NH3+])C(=O)[O-])C[C@H]1O[C@@H](N2C=NC3=C2N=CN=C3N)[C@H](O)[C@@H]1O
- chrysoeriol (MNXM4351; chebi:57799), C16H11O6, charge -1, SMILES COC1=CC(C2=CC(=O)C3=C(C=C([O-])C=C3O)O2)=CC=C1O

The same reaction in each source database:
- Rhea 73083: chrysoeriol + S-adenosyl-L-methionine = velutin + S-adenosyl-L-homocysteine
